Pathway figure: SAT and PT domains of NSAS in aflatoxin B1biosynthetic pathway
Paper: Unraveling polyketide synthesis in members of the genus Aspergillus. Yi-Ming Chiang, et al. Appl Microbiol Biotechnol. ;86(6):1719-1736. PMC3110678, F3
Possible Homo sapiens genes, matched automatically to the figure's text: CLC, HEXA, HEXB

Caption: SAT and PT domains of NSAS in aflatoxin B1biosynthetic pathway. a Biosynthetic pathway of norsolorinic acid (5), sterigmatosystin (1), and aflatoxin B1 (2) (pathway A); and naphthopyrone (6) formation in the absence of TE/CLC domain (pathway B). b In vitro hexanoyl transfer activity in the presence of SAT, ACP, or SAT and ACP monodomains. c Products detected after reconstituting different domain (s) of NSAS in vitro. d Proposed cyclization mechanism catalyzed by the NSAS PT domain
